O-Alkylglycerone phosphate (cpd12375) in ModelSEED biochemistry

formula C3H4O6PR, charge -2, mass 169.0; SMILES *OCC(=O)COP(=O)([O-])[O-]

Synonyms: 1-O-alkylglycerone 3-phosphate; Alkyl-glycerone 3-phosphate; Dihydroxyacetone phosphate alkyl ether; O-alkylglycerone phosphate anion; O-alkylglycerone phosphate anions; O-alkylglycerone phosphate dianion; O-alkylglycerone phosphate dianions; alkyl-glycerone 3-phosphate

KEGG C03715; MetaCyc O-ALKYLGLYCERONE-PHOSPHATE; ChEBI 73315

Formed in:
- ATP + O-Alkylglycerone <=> ADP + H+ + O-Alkylglycerone phosphate (rxn06539, EC 2.7.1.84)
- Long-chain alcohol + Acylglycerone phosphate <=> Long-chain acid anion + O-Alkylglycerone phosphate (rxn06644, EC 2.5.1.26)
- NADP + 1-Alkyl-sn-glycero-3-phosphate <=> NADPH + H+ + O-Alkylglycerone phosphate (rxn06663, EC 1.1.1.101)
- Alcohol + Acylglycerone phosphate <=> Carboxylic acid + O-Alkylglycerone phosphate (rxn50476)
Consumed in:
- NADPH + H+ + O-Alkylglycerone phosphate <=> NADP + 1-O-alkyl-sn-glycero-3-phosphate (rxn50477)